ILK (integrin-linked kinase)
Signalling relations curated in SPIKE. Organism: Homo sapiens.

- Interacts with: GEMIN4 (Y2H) [PMID 17145710, 17353931]; PSMB1 (Y2H) [PMID 17145710]; PRPSAP1 (Y2H) [PMID 17145710, 17353931]; NUP205 (Y2H) [PMID 17145710]; XPO7 (Y2H) [PMID 17145710]; ARMC6 (Y2H) [PMID 17145710]; ACACA (Y2H) [PMID 17145710]; COPG1 (Y2H) [PMID 17145710, 17353931]; IGF2BP1 (Y2H) [PMID 17145710, 17353931]; EWSR1 (Y2H) [PMID 17145710, 17353931]; NCK2 (IP) [PMID 16713569]; COPB2 (Y2H) [PMID 17145710, 17353931]; AKT1 (IP) [PMID 16189514]; NUP93 (Y2H) [PMID 17145710]; DPM1 (Y2H) [PMID 17145710]; LIMS1 (IP) [PMID 16189514]; RPAP1 (Y2H) [PMID 17145710]; MARS1 (Y2H) [PMID 17145710, 17353931]; ERH (Y2H) [PMID 17145710, 17353931]; DDX3X (IP) [PMID 17353931]; HSPB1 (Y2H) [PMID 17145710, 17353931]; S100A9 (IP) [PMID 17353931]; RSU1 (Y2H) [PMID 17145710, 17353931]; MMS19 (Y2H) [PMID 17145710, 17353931]; ITGB2 (IP) [PMID 16189514]
- Interacts with: ITGB1 (IP) [PMID 16189514]; DHX36 (Y2H) [PMID 17145710, 17353931]; KHK (Y2H) [PMID 17145710]; NOC2L (Y2H) [PMID 17145710]; DHCR7 (Y2H) [PMID 17145710]; OTUD4 (Y2H) [PMID 17145710, 17353931]; MIF (Y2H) [PMID 17145710]; UNC45A (Y2H) [PMID 17145710]; PCID2 (Y2H) [PMID 17145710]; GSK3B (IP) [PMID 16189514]; HSPE1 (Y2H) [PMID 17145710]; SMC4 (Y2H) [PMID 17145710]; SF3A1 (Y2H) [PMID 17145710]; DCD (Y2H) [PMID 17145710]; VPS26A (Y2H) [PMID 17145710]; KCTD5 (Y2H) [PMID 17145710]; CNIH4 (Y2H) [PMID 17145710]; AUP1 (IP) [PMID 17353931]; HEATR1 (IP) [PMID 17353931]; PUF60 (IP) [PMID 17353931]; SRPRB (Y2H) [PMID 17145710]; PARVA (IP) [PMID 16189514]; LIMS2 (IP) [PMID 16189514]; DDB1 (Y2H) [PMID 17145710]; DNAAF5 (Y2H) [PMID 17145710, 17353931]
- Interacts with: MTHFD1L (Y2H) [PMID 17145710]; FANCI (Y2H) [PMID 17145710, 17353931]; ACP6 (Y2H) [PMID 17145710, 17353931]; PARVB (Y2H) [PMID 17145710, 17353931]; HNRNPL (Y2H) [PMID 17145710]; MYO1D (Y2H) [PMID 17145710, 17353931]; ATXN10 (Y2H) [PMID 17145710]; FBL (Y2H) [PMID 17145710]; CCDC59 (Y2H) [PMID 17145710]; PDK1 (IP) [PMID 16189514]